Organism: Homo sapiens
Source: CORUM
Purification: anti tag coimmunoprecipitation; molecular sieving
Reference: PMID 17500065

Subunits (10):
- PAGR1 (PAXIP1 associated glutamate rich protein 1): PAXIP1-associated glutamate-rich protein 1
- KDM6A (lysine demethylase 6A): Lysine-specific demethylase 6A
- WDR5 (WD repeat domain 5): WD repeat-containing protein 5
- DPY30 (dpy-30 histone methyltransferase complex regulatory subunit): Protein dpy-30 homolog
- KMT2C (lysine methyltransferase 2C): Histone-lysine N-methyltransferase 2C
- NCOA6 (nuclear receptor coactivator 6): Nuclear receptor coactivator 6
- KMT2B (lysine methyltransferase 2B): Histone-lysine N-methyltransferase 2B
- PAXIP1 (PAX interacting protein 1): PAX-interacting protein 1
- RBBP5 (RB binding protein 5, histone lysine methyltransferase complex subunit): Retinoblastoma-binding protein 5
- ASH2L (ASH2 like, histone lysine methyltransferase complex subunit): Set1/Ash2 histone methyltransferase complex subunit ASH2

Complex: PTIP-HMT complex
In cells without DNA damage PTIP associates with proteins involved in regulation of gene expression.
Functions: DNA binding; nucleus; DNA topological change; regulation of DNA-templated transcription; protein methylation; chromosome organization; regulation of RNA biosynthetic process
